EML6 (Homo sapiens): relations recorded in Comparative Toxicogenomics Database
This database curates links between chemicals and genes. Its gene-to-gene pairs are inferred by rule, often only because both genes are linked to the same chemical, so the cited papers may not show a direct effect.

EML6 has its expression controlled by NOG [PMID 27188386].
EML6 is affected by 17alpha-ethynylestradiol [PMID 26865667]; N(alpha)-methyl-L-tryptophan [PMID 31054353]; O-methyleugenol [PMID 32234424]; Vincristine [PMID 23649840]; bis(2-ethylhexyl) phthalate [PMID 31163220]; bisphenol F [PMID 31601247]; cyclosporin A [PMID 25562108]; dorsomorphin [PMID 27188386]; entinostat [PMID 27188386]; formaldehyde [PMID 23649840]; fulvestrant [PMID 31601247]; genistein [PMID 26865667]; hydrogen peroxide [PMID 18951874]; lead(0) [PMID 28903495]; methyl methanesulfonate [PMID 23649840]; nickel atom [PMID 24768652, 25583101]; paracetamol [PMID 29067470, 33387578]; trichostatin A [PMID 24935251, 28542535]; valproic acid [PMID 23179753, 24383497, 24935251, 25192806, 25979313, 26272509 and 3 more]; vorinostat [PMID 27188386].